Reaction: isopimarate + 2 an oxidized flavin + 3 H2O = 2 a reduced flavin + 2 O2 + isopimara-7,15-dienol
Not balanced or not checked.
Compounds:
- isopimarate (MNXM1371975; metacycM:CPD-8729), C20H29O2, charge -1, SMILES C=C[C@@]1(C)CC[C@H]2C(=CCC3[C@](C)(C(=O)[O-])CCC[C@@]32C)C1
- an oxidized flavin (MNXM729100; chebi:60531), C12H8N4O2*, charge -1, SMILES [*]N1C2=CC(C)=C(C)C=C2N=C2C(=O)[N-]C(=O)N=C21
- H2O (WATER; mnx:WATER), H2O, charge 0, SMILES [H]O[H]
- a reduced flavin (MNXM728238; chebi:62787), C12H11N4O2*, charge 0, SMILES [*]N1C2=CC(C)=C(C)C=C2NC2=C1NC(=O)NC2=O
- O2 (MNXM735438; chebi:15379), O2, charge 0, SMILES O=O
- isopimara-7,15-dienol (MNXM738434; chebi:52484), C20H32O, charge 0, SMILES C=C[C@@]1(C)CC[C@H]2C(=CC[C@H]3[C@](C)(CO)CCC[C@]23C)C1

The same reaction in each source database:
- MetaCyc: isopimara-7,15-dienol + 2 a reduced [NADPH-hemoprotein reductase] + 2 dioxygen => isopimarate + 2 an oxidized [NADPH-hemoprotein reductase] + 3 H2O + H+

Names: abieta-7,13-dien-18-ol hydroxylase
EC numbers: 1.14.14.145 (abieta-7,13-dien-18-ol hydroxylase)
Source identifiers: MetaCyc RXN-19785
MetaNetX MNXR164453
